T-box(Ala) regulon
Streptococcus gallolyticus UCN34, RegPrecise 3

Biological process: Amino acid metabolism
Effector: Ala-tRNA
Regulator family: RF00230
Regulog: T-box(Ala) - Streptococcaceae
Regulator type: RNA regulatory element
Size: 1 genes in 1 operons
Method: comparative genomics reconstruction; positions are relative to the first gene's start codon

Regulated operons:
- alaS. Element: CAATTAAAAGGATTG... at -339 (score 50.5). Genes: alaS (GALLO_0674): Alanyl-tRNA synthetase (EC 6.1.1.7).
